Variant: SF3B2 mutation
KEGG variant 10992v1, Homo sapiens
Type: Loss of function
Gene: SF3B2  splicing factor 3B subunit 2

## Variations
  mutations; OmimVar: 605591

## Networks
  Spliceosome (nt06547)

## Diseases
  Craniofacial microsomia (H02673)

## References
  Timberlake AT et al. Haploinsufficiency of SF3B2 causes craniofacial microsomia. Nat Commun 12:4680 (2021) doi:10.1038/s41467-021-24852-9
